Threonine degradation (SEED subsystem)

A scenario is the conversion of a defined substrate into a defined product. Each reaction list is pooled over the scenarios named above it and their alternative paths, so a single conversion may use only some of its reactions.

Scenario: Threonine to Glycine and Acetaldehyde (2 paths)
  Acetyl-CoA + Glycine <=> CoA + L-2-Amino-acetoacetate (EC 2.3.1.29)
  NAD + L-Threonine <=> NADH + H+ + L-2-Amino-acetoacetate (EC 1.1.1.103)
  L-Threonine <=> Glycine + Acetaldehyde (EC 4.1.2.5)
  L-Threonine => NH3 + 2-Oxobutyrate (EC 4.3.1.19)
  H2O + O2 + Aminoacetone => NH3 + H2O2 + 2-Oxopropanal (EC 1.4.3.21, 1.4.3.4)

Scenario: Threonine to Methylglyoxal (2 paths)
  Acetyl-CoA + Glycine <=> CoA + L-2-Amino-acetoacetate (EC 2.3.1.29)
  H+ + L-2-Amino-acetoacetate => CO2 + Aminoacetone
  H2O + O2 + Aminoacetone => NH3 + H2O2 + 2-Oxopropanal (EC 1.4.3.21, 1.4.3.4)
  L-Threonine <=> Glycine + Acetaldehyde (EC 4.1.2.5)
  L-Threonine => NH3 + 2-Oxobutyrate (EC 4.3.1.19)
  NAD + L-Threonine <=> NADH + H+ + L-2-Amino-acetoacetate (EC 1.1.1.103)